Organism: Saccharomyces cerevisiae S288C
Source: Gene Ontology annotations (SGD)

Targets (2):
- YKU70 (S000004897), ATP-dependent DNA helicase YKU70: target of SUMO transferase activity, direct assay, PMID 15738391
- SMC5 (S000005394), DNA repair ATPase SMC5: target of SUMO transferase activity, direct assay, PMID 15738391

Protein: NSE1
Regulator gene: S000003997, Smc5-Smc6 complex subunit NSE1
